Resolvin D
==========

SwissLipids class SLM:000782222.
Abbreviation: RvD
Parent class: Docosanoid derivatives; Resolvin
LIPID MAPS: LMFA0403
Lipid structures in the class: 6